# High-throughput cluster 305
Organism: Saccharomyces cerevisiae S288C
Source: YHTP2008, clusters from affinity purification and mass spectrometry

Subunits:
- DAK1
- YBT1